One subsystem of OptFlux repository model iFap484, a genome-scale metabolic model of Faecalibacterium prausnitzii: 1 reaction and 3 genes.

- ATP_C10H16N5O13P3 [cytosol] + H2O_H2O [cytosol] + tungstate_O4W1 [extraorganism] → ADP_C10H15N5O10P2 [cytosol] + H+ [cytosol] + Phosphate_H3O4P [cytosol] + tungstate_O4W1 [cytosol]. tungstate transport via ABC system (periplasm) (EC 3.6.3.55), encoded by FAEPRAA2165_01260 and FAEPRAA2165_01258 and FAEPRAA2165_01259.

Subsystem: tungstate